Fnr - Enterobacteriales
Enterobacteriales, RegPrecise 3

Biological process: Energy metabolism; Anaerobic metabolism
Effector: Oxygen
Regulator family: CRP
Regulator type: Transcription factor
Regulation mode: activator (repressor)
Genomes: Salmonella typhimurium LT2 (191 genes); Yersinia pestis KIM (104 genes); Erwinia carotovora subsp. atroseptica SCRI1043 (132 genes); Photorhabdus luminescens subsp. laumondii TTO1 (92 genes); Klebsiella pneumoniae subsp. pneumoniae MGH 78578 (145 genes); Citrobacter koseri ATCC BAA-895 (169 genes); Serratia proteamaculans 568 (109 genes); Enterobacter sp. 638 (126 genes); Edwardsiella tarda EIB202 (101 genes); Escherichia coli str. K-12 substr. MG1655 (216 genes); Proteus mirabilis HI4320 (122 genes); Erwinia amylovora ATCC 49946 (43 genes)
Most common sites: , ATGATGTTAATCAT, TTGATATATGTCAA, CTGACCTGAATCAA, TTGCGCTAAATCAA, ATGATCTATATCAA

Regulated gene orthologs, most conserved first:
- ackA (Acetate kinase (EC 2.7.2.1)): 12 of 12 genomes (STM2337, y1622, ECA3039, plu3095, KPN_02687, CKO_00498, Spro_3316, Ent638_2840, ETAE_2397, b2296, PMI1771, EAM_2301)
- ndh (NADH dehydrogenase (EC 1.6.99.3)): 12 of 12 genomes (STM1211, y1777, ECA1815, plu2821, KPN_01106, CKO_01946, Spro_1926, Ent638_1624, ETAE_2070, b1109, PMI0875, EAM_1473)
- pfkA (6-phosphofructokinase (EC 2.7.1.11)): 12 of 12 genomes (STM4062, y0059, ECA4307, plu4774, KPN_04223, CKO_03085, Spro_4807, Ent638_4056, ETAE_3450, b3916, PMI3203, EAM_0103)
- ompW (outer membrane protein W; colicin S4 receptor; putative transporter): 12 of 12 genomes (STM1732, y2044, ECA2303, plu2478, KPN_01248, CKO_01333, Spro_2674, Ent638_2283, ETAE_1528, b1256, PMI1350, EAM_1884)
- nrdD (Ribonucleotide reductase of class III (anaerobic), large subunit (EC 1.17.4.2)): 12 of 12 genomes (STM4452, y0733, ECA0375, plu4499, KPN_04646, CKO_03580, Spro_0525, Ent638_0437, ETAE_0423, b4238, PMI3451, EAM_3059)
- ung (Uracil-DNA glycosylase (EC 3.2.2.27)): 12 of 12 genomes (STM2647, y1281, ECA3289, plu3371, KPN_02903, CKO_00204, Spro_3683, Ent638_3065, ETAE_2734, b2580, PMI1899, EAM_2526)
- arcA (Aerobic respiration control protein arcA): 12 of 12 genomes (STM4598, y3721, ECA3893, plu0562, KPN_04856, CKO_03387, Spro_0681, Ent638_0562, ETAE_0561, b4401, PMI3719, EAM_0640)
- focA (Formate efflux transporter (TC 2.A.44 family)): 11 of 12 genomes (STM0974, y2789, ECA2596, plu1614, KPN_00932, CKO_02167, Spro_1703, Ent638_1424, ETAE_2181, b0904, PMI0706)
- pflB (Pyruvate formate-lyase (EC 2.3.1.54)): 11 of 12 genomes (STM0973, y2790, ECA2597, plu1613, KPN_00931, CKO_02168, Spro_1702, Ent638_1423, ETAE_2182, b0903, PMI0705)
- moaA (Molybdenum cofactor biosynthesis protein MoaA): 11 of 12 genomes (STM0802, y3023, ECA2817, plu1499, KPN_00810, CKO_02345, Spro_1320, Ent638_1273, ETAE_2347, b0781, EAM_1218)
- moaC (Molybdenum cofactor biosynthesis protein MoaC): 11 of 12 genomes (STM0804, y3021, ECA2815, plu1500, KPN_00812, CKO_02343, Spro_1322, Ent638_1275, ETAE_2346, b0783, EAM_1220)
- moaD (Molybdenum cofactor biosynthesis protein MoaD): 11 of 12 genomes (STM0805, y3020, ECA2814, plu1501, KPN_00813, CKO_02342, Spro_1323, Ent638_1276, ETAE_2345, b0784, EAM_1221)
- moaE (Molybdenum cofactor biosynthesis protein MoaE): 11 of 12 genomes (STM0806, y3019, ECA2813, plu1502, KPN_00814, CKO_02341, Spro_1324, Ent638_1277, ETAE_2344, b0785, EAM_1222)
- fnr (Fumarate and nitrate reduction regulatory protein): 11 of 12 genomes (STM1660.S, y2132, ECA2207, plu2179, KPN_01530, CKO_01409, Spro_2582, Ent638_1853, ETAE_1744, b1334, PMI1203)
- cydA (Cytochrome d ubiquinol oxidase subunit I (EC 1.10.3.-)): 10 of 12 genomes (STM0740, y3063, ECA1365, KPN_00736, CKO_02410, Spro_1271, Ent638_1230, ETAE_2580, b0733, PMI0573)
- cydB (Cytochrome d ubiquinol oxidase subunit II (EC 1.10.3.-)): 10 of 12 genomes (STM0741, y3062, ECA1366, KPN_00737, CKO_02409, Spro_1272, Ent638_1231, ETAE_2579, b0734, PMI0574)
- yfiD (Stress-induced alternate pyruvate formate-lyase subunit): 10 of 12 genomes (STM2646, y1282, ECA3288, KPN_02902, CKO_00205, Spro_3682, Ent638_3064, ETAE_2732, b2579, PMI1898)
- upp (Uracil phosphoribosyltransferase (EC 2.4.2.9)): 10 of 12 genomes (STM2498, y1408, ECA1255, plu2759, KPN_02821, CKO_00293, Ent638_2986, ETAE_1087, b2498, PMI1574)
- hcp (Hydroxylamine reductase (EC 1.7.-.-)): 10 of 12 genomes (STM0937, y2819, ECA2662, KPN_00907, CKO_02206, Spro_1666, Ent638_1390, ETAE_2215, b0873, PMI2112)
- hcr (NADH oxidoreductase hcr (EC 1.-.-.-)): 10 of 12 genomes (STM0936, y2820, ECA2663, KPN_00906, CKO_02207, Spro_1665, Ent638_1389, ETAE_2216, b0872, PMI2111)
- glpA (Anaerobic glycerol-3-phosphate dehydrogenase subunit A (EC 1.1.5.3)): 10 of 12 genomes (STM2284, y0404, ECA4165, KPN_02647, CKO_00536, Spro_0200, Ent638_2805, ETAE_3115, b2241, PMI3592)
- glpB (Anaerobic glycerol-3-phosphate dehydrogenase subunit B (EC 1.1.5.3)): 10 of 12 genomes (STM2285, y0405, ECA4164, KPN_02648, CKO_00535, Spro_0201, Ent638_2806, ETAE_3114, b2242, PMI3593)
- glpC (Anaerobic glycerol-3-phosphate dehydrogenase subunit C (EC 1.1.5.3)): 10 of 12 genomes (STM2286, y0406, ECA4163, KPN_02649, CKO_00534, Spro_0202, Ent638_2807, ETAE_3113, b2243, PMI3594)
- nrdG (Ribonucleotide reductase of class III (anaerobic), activating protein (EC 1.97.1.4)): 10 of 12 genomes (STM4451, y0732, ECA0374, plu4500, CKO_03582, Spro_0524, Ent638_0436, ETAE_0422, b4237, PMI3450)
- pdhR (Pyruvate dehydrogenase complex transcriptional regulator PdhR, GntR family): 10 of 12 genomes (STM0151, y0766, ECA3790, KPN_00117, CKO_03260, Spro_4012, Ent638_0659, ETAE_0658, b0113, PMI2047)
- aceE (Pyruvate dehydrogenase E1 component (EC 1.2.4.1)): 10 of 12 genomes (STM0152, y0767, ECA3789, KPN_00118, CKO_03259, Spro_4011, Ent638_0660, ETAE_0659, b0114, PMI2046)
- aceF (Dihydrolipoamide acetyltransferase component of pyruvate dehydrogenase complex (EC 2.3.1.12)): 10 of 12 genomes (STM0153, y0768, ECA3788, KPN_00119, CKO_03258, Spro_4010, Ent638_0661, ETAE_0660, b0115, PMI2045)
- dcuA (Anaerobic C4-dicarboxylate transporter): 10 of 12 genomes (STM4325, ECA0620, plu4138, KPN_04528, CKO_03697, Ent638_0325, ETAE_0310, b4138, PMI2547, EAM_0415)
- sdhC (Succinate dehydrogenase cytochrome b-556 subunit): 9 of 12 genomes (STM0732, y3071, plu1426, KPN_00728, CKO_02438, Spro_1263, ETAE_2588, b0721, PMI0565)
- sdhD (Succinate dehydrogenase hydrophobic membrane anchor protein): 9 of 12 genomes (STM0733, y3070, plu1427, KPN_00729, CKO_02437, Spro_1264, ETAE_2587, b0722, PMI0566)
- sdhA (Succinate dehydrogenase flavoprotein subunit (EC 1.3.99.1)): 9 of 12 genomes (STM0734, y3069, plu1428, KPN_00730, CKO_02436, Spro_1265, ETAE_2586, b0723, PMI0567)
- sdhB (Succinate dehydrogenase iron-sulfur protein (EC 1.3.99.1)): 9 of 12 genomes (STM0735, y3068, plu1429, KPN_00731, CKO_02435, Spro_1266, ETAE_2585, b0724, PMI0568)
- glpT (Glycerol-3-phosphate transporter): 9 of 12 genomes (STM2283, ECA4166, plu4119, KPN_02646, CKO_00537, Spro_0199, Ent638_2804, ETAE_3116, PMI3591)
- nirB (Nitrite reductase, large subunit (EC 1.7.1.4)): 9 of 12 genomes (STM3474, y3945, ECA4079, KPN_03752, CKO_04789, Spro_4595, Ent638_3793, b3365, PMI1479)
- nirD (Nitrite reductase, small subunit (EC 1.7.1.4)): 9 of 12 genomes (STM3475, y3944, ECA4080, KPN_03753, CKO_04790, Spro_4596, Ent638_3794, b3366, PMI1478)
- lpdA (Dihydrolipoamide dehydrogenase of pyruvate dehydrogenase complex (EC 1.8.1.4)): 9 of 12 genomes (STM0154, y0769, ECA3787, KPN_00120, Spro_4009, Ent638_0662, ETAE_0662, b0116, PMI2044)
- feoB (Ferrous iron transport protein B): 9 of 12 genomes (STM3506, y3911, plu0208, KPN_03779, CKO_04831, Spro_4629, Ent638_3822, b3409, PMI2921)
- feoC (Ferrous iron-sensisng transcriptional regulator FeoC, FeoC family): 9 of 12 genomes (STM3507, y3910, plu0207, KPN_03780, CKO_04832, Spro_4630, Ent638_3823, b3410, PMI2922)
- adhE (Alcohol dehydrogenase (EC 1.1.1.1); Acetaldehyde dehydrogenase (EC 1.2.1.10)): 9 of 12 genomes (STM1749, ECA2326, plu2496, KPN_02199, CKO_01318, Spro_2704, Ent638_2304, b1241, PMI1486)
- dcuB (C4-dicarboxylate transporter DcuB): 9 of 12 genomes (STM4301, y0901, ECA1533, KPN_04367, Spro_3863, Ent638_2479, ETAE_2844, b4123, PMI0389)
- cyoA (Cytochrome O ubiquinol oxidase subunit II (EC 1.10.3.-)): 9 of 12 genomes (STM0443, y1021, plu3875, KPN_00394, CKO_02729, Spro_1090, b0432, PMI0108, EAM_0985)
- cyoB (Cytochrome O ubiquinol oxidase subunit I (EC 1.10.3.-)): 9 of 12 genomes (STM0442, y1020, plu3876, KPN_00393, CKO_02730, Spro_1089, b0431, PMI0107, EAM_0984)
- cyoC (Cytochrome O ubiquinol oxidase subunit III (EC 1.10.3.-)): 9 of 12 genomes (STM0441, y1019, plu3877, KPN_00392, CKO_02731, Spro_1088, b0430, PMI0106, EAM_0983)
- nuoA (NADH ubiquinone oxidoreductase chain A (EC 1.6.5.3)): 8 of 12 genomes (STM2328, y1630, plu3089, KPN_02678, CKO_00508, Spro_3308, ETAE_2385, b2288)
- nuoB (NADH-ubiquinone oxidoreductase chain B (EC 1.6.5.3)): 8 of 12 genomes (STM2327, y1631, plu3088, KPN_02677, CKO_00509, Spro_3307, ETAE_2384, b2287)
- nuoD (NADH-ubiquinone oxidoreductase chains C and D (EC 1.6.5.3)): 8 of 12 genomes (STM2326, y1632, plu3087, KPN_02676, CKO_00510, Spro_3306, ETAE_2383, b2286)
- nuoE (NADH-ubiquinone oxidoreductase chain E (EC 1.6.5.3)): 8 of 12 genomes (STM2325, y1633, plu3086, KPN_02675, CKO_00511, Spro_3305, ETAE_2382, b2285)
- nuoF (NADH-ubiquinone oxidoreductase chain F (EC 1.6.5.3)): 8 of 12 genomes (STM2324, y1634, plu3085, KPN_02674, CKO_00512, Spro_3304, ETAE_2381, b2284)
- nuoG (NADH-ubiquinone oxidoreductase chain G (EC 1.6.5.3)): 8 of 12 genomes (STM2323.S, y1635, plu3084, KPN_02673, CKO_00513, Spro_3303, ETAE_2380, b2283)
- nuoH (NADH-ubiquinone oxidoreductase chain H (EC 1.6.5.3)): 8 of 12 genomes (STM2322, y1636, plu3083, KPN_02672, CKO_00514, Spro_3302, ETAE_2379, b2282)
- nuoI (NADH-ubiquinone oxidoreductase chain I (EC 1.6.5.3)): 8 of 12 genomes (STM2321, y1637, plu3082, KPN_02671, CKO_00515, Spro_3301, ETAE_2378, b2281)
- nuoJ (NADH-ubiquinone oxidoreductase chain J (EC 1.6.5.3)): 8 of 12 genomes (STM2320, y1638, plu3081, KPN_02670, CKO_00516, Spro_3300, ETAE_2377, b2280)
- nuoK (NADH-ubiquinone oxidoreductase chain K (EC 1.6.5.3)): 8 of 12 genomes (STM2319, y1639, plu3080, KPN_02669, CKO_00517, Spro_3299, ETAE_2376, b2279)
- nuoL (NADH-ubiquinone oxidoreductase chain L (EC 1.6.5.3)): 8 of 12 genomes (STM2318, y1640, plu3079, KPN_02668, CKO_00518, Spro_3298, ETAE_2375, b2278)
- nuoM (NADH-ubiquinone oxidoreductase chain M (EC 1.6.5.3)): 8 of 12 genomes (STM2317, y1641, plu3078, KPN_02667, CKO_00519, Spro_3297, ETAE_2374, b2277)
- nuoN (NADH-ubiquinone oxidoreductase chain N (EC 1.6.5.3)): 8 of 12 genomes (STM2316.S, y1642, plu3077, KPN_02666, CKO_00520, Spro_3296, ETAE_2373, b2276)
- atpI (ATP synthase protein I): 8 of 12 genomes (STM3872, ECA4519, plu0047, KPN_04144, CKO_00079, b3739, PMI3057, EAM_3481)
- atpB (ATP synthase A chain (EC 3.6.3.14)): 8 of 12 genomes (STM3871, ECA4518, plu0046, KPN_04143, CKO_00078, b3738, PMI3058, EAM_3480)
- atpE (ATP synthase C chain (EC 3.6.3.14)): 8 of 12 genomes (STM3870, ECA4517, plu0045, KPN_04142, CKO_00077, b3737, PMI3059, EAM_3479)
- atpF (ATP synthase B chain (EC 3.6.3.14)): 8 of 12 genomes (STM3869, ECA4516, plu0044, KPN_04141, CKO_00076, b3736, PMI3060, EAM_3478)
- atpH (ATP synthase delta chain (EC 3.6.3.14)): 8 of 12 genomes (STM3868, ECA4515, plu0043, KPN_04140, CKO_00075, b3735, PMI3061, EAM_3477)
- atpC (ATP synthase epsilon chain (EC 3.6.3.14)): 8 of 12 genomes (STM3864, ECA4511, plu0039, KPN_04136, Ent638_4133, b3731, PMI3065, EAM_3473)
- dcuC (C4-dicarboxylate transporter DcuC (TC 2.A.61.1.1)): 8 of 12 genomes (STM0627, KPN_00654, CKO_02537, Spro_1579, Ent638_1152, ETAE_1192, b0621, PMI0652)
- pepT (Tripeptide aminopeptidase (EC 3.4.11.4)): 8 of 12 genomes (STM1227, y1791, plu2810, KPN_01133, CKO_01926, Spro_2009, b1127, PMI0882)
- glpQ (Glycerophosphoryl diester phosphodiesterase, periplasmic (EC 3.1.4.46)): 8 of 12 genomes (STM2282, ECA4167, plu4120, KPN_02645, CKO_00538, Spro_0198, ETAE_3117, PMI3590)
- cysG (Siroheme synthase / Precorrin-2 oxidase (EC 1.3.1.76) / Sirohydrochlorin ferrochelatase (EC 4.99.1.4) / Uroporphyrinogen-III methyltransferase (EC 2.1.1.107)): 8 of 12 genomes (STM3477, ECA4081, KPN_03754, CKO_04792, Spro_4598, Ent638_3796, b3368, PMI1477)
- uraA2 (Uracil permease): 8 of 12 genomes (STM2497, ECA1256, KPN_02820, CKO_00294, Ent638_2985, ETAE_1088, b2497, PMI1573)
- ybhK (Predicted transferase, NAD(P)-binding): 8 of 12 genomes (STM0801, y3024, ECA2818, KPN_00809, Ent638_1272, ETAE_2348, b0780, EAM_1217)
- narG (Respiratory nitrate reductase alpha chain (EC 1.7.99.4)): 8 of 12 genomes (STM1764, ECA2031, KPN_02214, CKO_01301, Spro_2883, Ent638_2315, b1224, PMI3571)
- narH (Respiratory nitrate reductase beta chain (EC 1.7.99.4)): 8 of 12 genomes (STM1763, ECA2032, KPN_02213, CKO_01302, Spro_2882, Ent638_2314, b1225, PMI3572)
- narJ (Respiratory nitrate reductase delta chain (EC 1.7.99.4)): 8 of 12 genomes (STM1762, ECA2033, KPN_02212, CKO_01303, Spro_2881, Ent638_2313, b1226, PMI3573)
- narI (Respiratory nitrate reductase gamma chain (EC 1.7.99.4)): 8 of 12 genomes (STM1761, ECA2034, KPN_02211, CKO_01304, Spro_2880, Ent638_2312, b1227, PMI3574)
- malP (Maltodextrin phosphorylase (EC 2.4.1.1)): 8 of 12 genomes (STM3514, ECA4136, plu0470, KPN_03787, CKO_04838, Spro_4636, Ent638_3830, b3417)
- malQ (4-alpha-glucanotransferase (amylomaltase) (EC 2.4.1.25)): 8 of 12 genomes (STM3513, ECA4135, plu0469, KPN_03786, CKO_04837, Spro_4635, Ent638_3829, b3416)
- moaB (Molybdenum cofactor biosynthesis protein MoaB): 8 of 12 genomes (STM0803, ECA2816, KPN_00811, CKO_02344, Spro_1321, Ent638_1274, b0782, EAM_1219)
- gltA (Citrate synthase (EC 2.3.3.1)): 8 of 12 genomes (STM0730, ECA4121, plu1425, KPN_00489, CKO_02439, Ent638_1221, b0720, EAM_1167)
- feoA (Ferrous iron transport protein A): 8 of 12 genomes (STM3505, y3912, plu0209, KPN_03778, CKO_04830, Ent638_3821, b3408, PMI2920)
- cyoD (Cytochrome O ubiquinol oxidase subunit IV (EC 1.10.3.-)): 8 of 12 genomes (STM0440, plu3878, KPN_00391, CKO_02732, Spro_1087, b0429, PMI0105A, EAM_0982)
- cyoE (Heme O synthase, protoheme IX farnesyltransferase (EC 2.5.1.-) COX10-CtaB): 8 of 12 genomes (STM0439, plu3879, KPN_00390, CKO_02733, Spro_1086, b0428, PMI0105, EAM_0981)
- moeA (Molybdopterin biosynthesis protein MoeA): 8 of 12 genomes (y2673, ECA2836, plu1540, Ent638_1321, ETAE_1153, b0827, PMI0637, EAM_1284)
- moeB (Molybdopterin biosynthesis protein MoeB): 8 of 12 genomes (y2674, ECA2837, plu1539, Ent638_1320, ETAE_1152, b0826, PMI0636, EAM_1283)
- ssuC (Alkanesulfonates transport system permease protein): 8 of 12 genomes (y0243, ECA4412, KPN_00970, CKO_02127, Spro_1736, Ent638_1453, b0934, EAM_1362)
- ssuB (Alkanesulfonates ABC transporter ATP-binding protein / Sulfonate ABC transporter, ATP-binding subunit SsuB): 8 of 12 genomes (y0242, ECA4413, KPN_00969, CKO_02128, Spro_1735, Ent638_1452, b0933, EAM_1361)
- ssuA (Sulfonate ABC transporter, periplasmic sulfonate-binding protein ssuA / Alkanesulfonates-binding protein): 8 of 12 genomes (y0245, ECA4410, KPN_00972, CKO_02125, Spro_1738, Ent638_1455, b0936, EAM_1364)
- ssuD (Alkanesulfonate monooxygenase (EC 1.14.14.5)): 8 of 12 genomes (y0244, ECA4411, KPN_00971, CKO_02126, Spro_1737, Ent638_1454, b0935, EAM_1363)
- gnd (6-phosphogluconate dehydrogenase, decarboxylating (EC 1.1.1.44)): 8 of 12 genomes (ECA1444, KPN_02499, CKO_00756, Spro_1608, Ent638_2642, b2029, PMI0655, EAM_2150)
- atpA (ATP synthase alpha chain (EC 3.6.3.14)): 7 of 12 genomes (STM3867, ECA4514, plu0042, KPN_04139, b3734, PMI3062, EAM_3476)
- atpG (ATP synthase gamma chain (EC 3.6.3.14)): 7 of 12 genomes (STM3866, ECA4513, plu0041, KPN_04138, b3733, PMI3063, EAM_3475)
- atpD (ATP synthase beta chain (EC 3.6.3.14)): 7 of 12 genomes (STM3865, ECA4512, plu0040, KPN_04137, b3732, PMI3064, EAM_3474)
- narX (Nitrate/nitrite sensor protein NarX (EC 2.7.3.-)): 7 of 12 genomes (STM1766, ECA2029, KPN_02216, Spro_2899, Ent638_2317, b1222, PMI3569)
- narL (Nitrate/nitrite response regulator protein NarL, LuxR family): 7 of 12 genomes (STM1767, ECA2028, KPN_02217, Spro_2900, Ent638_2318, b1221, PMI3568)
- purM (Phosphoribosylformylglycinamidine cyclo-ligase (EC 6.3.3.1)): 7 of 12 genomes (STM2499.S, y1407, ECA1254, plu2760, ETAE_1086, b2499, PMI1575)
- purN (Phosphoribosylglycinamide formyltransferase (EC 2.1.2.2)): 7 of 12 genomes (STM2500, y1406, ECA1253, plu2761, ETAE_1085, b2500, PMI1576)
- ybiY (Pyruvate formate-lyase activating enzyme (EC 1.97.1.4)): 7 of 12 genomes (STM0844, KPN_00858, CKO_02286, Spro_2641, Ent638_1318, ETAE_0451, b0824)
- ybiW (Pyruvate formate-lyase (EC 2.3.1.54)): 7 of 12 genomes (STM0843, KPN_00857, CKO_02287, Spro_2642, Ent638_1317, ETAE_0450, b0823)
- yhcC (COG1242: Predicted Fe-S oxidoreductase): 7 of 12 genomes (STM3329, y0127, ECA0313, KPN_03623, Spro_4343, Ent638_3655, b3211)
- ydeJ (Competence/damage-inducible protein CinA): 7 of 12 genomes (STM2830, y0880, KPN_03032, Ent638_3132, ETAE_2862, b1537, PMI0374)
- acnA (Aconitate hydratase (EC 4.2.1.3); 2-methylisocitrate dehydratase (EC 4.2.1.99)): 7 of 12 genomes (STM1712, y2063, ECA1941, plu2432, Ent638_2192, b1276, EAM_1866)
- ccmA (ABC transporter involved in cytochrome c biogenesis, ATPase component CcmA): 7 of 12 genomes (STM2254, y1567, ECA1882, KPN_02081, CKO_00574, ETAE_2461, b2201)
- ccmC (Cytochrome c-type biogenesis protein CcmC, putative heme lyase for CcmE): 7 of 12 genomes (STM2252, y1569, ECA1884, KPN_02079, CKO_00577, ETAE_2459, b2199)
- ccmD (Cytochrome c-type biogenesis protein CcmD, interacts with CcmCE): 7 of 12 genomes (STM2251, y1570, ECA1885, KPN_02078, CKO_00578, ETAE_2458, b2198)
- ccmE (Cytochrome c-type biogenesis protein CcmE, heme chaperone): 7 of 12 genomes (STM2250, y1571, ECA1886, KPN_02077, CKO_00579, ETAE_2457, b2197)
- ccmF (Cytochrome c heme lyase subunit CcmF): 7 of 12 genomes (STM2249, y1572, ECA1887, KPN_02076, CKO_00581, ETAE_2456, b2196)
- ccmG (Cytochrome c-type biogenesis protein CcmG/DsbE, thiol:disulfide oxidoreductase): 7 of 12 genomes (STM2248, y1573, ECA1888, KPN_02075, CKO_00582, ETAE_2455, b2195)
- uxaC (Uronate isomerase (EC 5.3.1.12)): 7 of 12 genomes (y3600, ECA0645, KPN_03520, CKO_04494, Spro_4321, Ent638_3546, b3092)
- uxaA (Altronate hydrolase (EC 4.2.1.7)): 7 of 12 genomes (y3598, ECA0647, KPN_03519, CKO_04493, Spro_4320, Ent638_3545, b3091)
- ubiC (Chorismate--pyruvate lyase (EC 4.1.3.40)): 7 of 12 genomes (y0568, ECA0626, plu4378, Spro_4464, b4039, PMI2753, EAM_0260)
- ubiA (4-hydroxybenzoate polyprenyltransferase (EC 2.5.1.-)): 7 of 12 genomes (y0569, ECA0627, plu4377, Spro_4463, b4040, PMI2752, EAM_0261)
- aspA (Aspartate ammonia-lyase (EC 4.3.1.1)): 7 of 12 genomes (ECA0621, plu4137, KPN_04529, Ent638_0326, ETAE_0311, PMI2546, EAM_0416)
- narK (Nitrate/nitrite antiporter): 6 of 12 genomes (STM1765, ECA2030, CKO_01299, Spro_2898, b1223, PMI3570)
- yfgF (Predicted cytochrome C-type biogenesis protein): 6 of 12 genomes (STM2503, KPN_02828, CKO_00285, Spro_3543, Ent638_2992, b2503)
- citC ([Citrate [pro-3S]-lyase] ligase (EC 6.2.1.22)): 6 of 12 genomes (STM0058, ECA2574, KPN_00034, CKO_02541, Ent638_3375, b0618)
- citD (Citrate lyase gamma chain, acyl carrier protein (EC 4.1.3.6)): 6 of 12 genomes (STM0059, ECA2573, KPN_00035, CKO_02542, Ent638_3374, b0617)
- citE (Citrate lyase beta chain (EC 4.1.3.6)): 6 of 12 genomes (STM0060, ECA2572, KPN_00036, CKO_02543, Ent638_3373, b0616)
- citF (Citrate lyase alpha chain (EC 4.1.3.6)): 6 of 12 genomes (STM0061, ECA2571, KPN_00037, CKO_02544, Ent638_3372, b0615)
- citG (2-(5-triphosphoribosyl)-3-dephosphocoenzyme-A synthase (EC 2.7.8.25)): 6 of 12 genomes (STM0063, ECA2569, KPN_00038, CKO_02546, Ent638_3370, b0613)
- frdA (Succinate dehydrogenase flavoprotein subunit (EC 1.3.99.1)): 6 of 12 genomes (STM4343, plu4124, CKO_03678, Spro_0419, Ent638_0343, PMI3588)
- frdB (Succinate dehydrogenase iron-sulfur protein (EC 1.3.99.1)): 6 of 12 genomes (STM4342, plu4125, CKO_03679, Spro_0418, Ent638_0342, PMI3587)
- frdC (Fumarate reductase subunit C): 6 of 12 genomes (STM4341, plu4126, CKO_03680, Spro_0417, Ent638_0341, PMI3586)
- frdD (Fumarate reductase subunit D): 6 of 12 genomes (STM4340, plu4127, CKO_03681, Spro_0416, Ent638_0340, PMI3585)
- yhjA (Cytochrome c551 peroxidase (EC 1.11.1.5)): 6 of 12 genomes (STM3820, y0848, CKO_04957, Spro_1968, ETAE_1715, b3518)
- ysgA (Predcited carboxymethylenebutenolidase (EC 3.1.1.45)): 6 of 12 genomes (STM3967, y0443, ECA0184, CKO_00172, Spro_0243, EAM_0199)
- dcuS (Fumarate respiration sensor kinase protein DcuS): 6 of 12 genomes (STM4304, CKO_03745, Spro_1959, Ent638_2555, b4125, EAM_1542)
- ccmB (ABC transporter involved in cytochrome c biogenesis, CcmB subunit): 6 of 12 genomes (STM2253, y1568, ECA1883, KPN_02080, ETAE_2460, b2200)
- gdhA (NADP-specific glutamate dehydrogenase (EC 1.4.1.4)): 6 of 12 genomes (STM1299, y3858, ECA0051, plu0122, b1761, PMI3008)
- gltB (Glutamate synthase [NADPH] large chain (EC 1.4.1.13)): 6 of 12 genomes (y0128, plu4009, KPN_03624, Spro_4344, b3212, PMI3677)
- gltD (Glutamate synthase [NADPH] small chain (EC 1.4.1.13)): 6 of 12 genomes (y0129, plu4010, KPN_03625, Spro_4345, b3213, PMI3676)
- icdA (Isocitrate dehydrogenase (EC 1.1.1.42)): 6 of 12 genomes (y1802, ECA2439, plu2801, Spro_2025, ETAE_2050, b1136)
- ssuE (FMN reductase (EC 1.5.1.29)): 6 of 12 genomes (y0246, KPN_00973, CKO_02124, Spro_1739, Ent638_1456, b0937)
- pstS (Phosphate ABC transporter, periplasmic phosphate-binding protein PstS (TC 3.A.1.7.1)): 6 of 12 genomes (ECA4477, plu0214, CKO_00065, ETAE_3538, b3728, PMI2893)
- pstC (Phosphate transport system permease protein PstC (TC 3.A.1.7.1)): 6 of 12 genomes (ECA4476, plu0215, CKO_00064, ETAE_3539, b3727, PMI2894)
- pstA (Phosphate transport system permease protein PstA (TC 3.A.1.7.1)): 6 of 12 genomes (ECA4475, plu0216, CKO_00063, ETAE_3540, b3726, PMI2895)
- pstB (Phosphate transport ATP-binding protein PstB (TC 3.A.1.7.1)): 6 of 12 genomes (ECA4474, plu0217, CKO_00062, ETAE_3541, b3725, PMI2896)
- phoU (Phosphate transport system regulatory protein PhoU): 6 of 12 genomes (ECA4473, plu0218, CKO_00061, ETAE_3542, b3724, PMI2897)
- glgB (1,4-alpha-glucan (glycogen) branching enzyme, GH-13-type (EC 2.4.1.18)): 5 of 12 genomes (STM3538, y3886, ECA4151, Ent638_3840, ETAE_3307)
- glgX (Glycogen debranching enzyme (EC 3.2.1.-)): 5 of 12 genomes (STM3537, y3887, ECA4150, Ent638_3839, ETAE_3308)
- glgC (Glucose-1-phosphate adenylyltransferase (EC 2.7.7.27)): 5 of 12 genomes (STM3536, y3888, ECA4149, Ent638_3838, ETAE_3306)
- glgA (Glycogen synthase, ADP-glucose transglucosylase (EC 2.4.1.21)): 5 of 12 genomes (STM3535, y3889, ECA4148, Ent638_3837, ETAE_3310)
- glgP (Glycogen phosphorylase (EC 2.4.1.1)): 5 of 12 genomes (STM3534, y3890, ECA4147, Ent638_3836, ETAE_3311)
- nirC (Nitrite transporter): 5 of 12 genomes (STM3476, CKO_04791, Spro_4597, Ent638_3795, b3367)
- citX (Apo-citrate lyase phosphoribosyl-dephospho-CoA transferase (EC 2.7.7.61)): 5 of 12 genomes (STM0062, ECA2570, CKO_02545, Ent638_3371, b0614)
- dmsA (Anaerobic dimethyl sulfoxide reductase chain A (EC 1.8.99.-)): 5 of 12 genomes (STM0964, y0864, CKO_02177, Ent638_1418, b0894)
- dcuR (Fumarate respiration transcriptional regulator DcuR): 5 of 12 genomes (STM4303, CKO_03746, Spro_1958, Ent638_2556, EAM_1541)
- soxS (AraC-family transcriptional regulator): 5 of 12 genomes (STM4265, KPN_04462, CKO_03828, Ent638_0266, b4062)
- ynfI (Putative oxidoreductase component of anaerobic dehydrogenases; Functional role page for Chaperone protein TorD): 5 of 12 genomes (STM1495, CKO_01585, Spro_1690, Ent638_1925, b1591)
- tdcA (Threonine catabolism transcriptional regulator TdcA, LysR family): 5 of 12 genomes (STM3245, CKO_04518, Ent638_3565, ETAE_0893, b3118)
- tdcB (Threonine dehydratase, catabolic (EC 4.3.1.19)): 5 of 12 genomes (STM3244, CKO_04517, Ent638_3564, ETAE_0894, b3117)
- tdcC (L-threonine transporter, anaerobically inducible): 5 of 12 genomes (STM3243, CKO_04516, Ent638_3563, ETAE_0895, b3116)
- tdcD (Propionate kinase (EC 2.7.2.15) / Acetate kinase (EC 2.7.2.1)): 5 of 12 genomes (STM3242, CKO_04515, Ent638_3562, ETAE_0896, b3115)
- tdcE (2-ketobutyrate formate-lyase (EC 2.3.1.-) / Pyruvate formate-lyase (EC 2.3.1.54)): 5 of 12 genomes (STM3241, CKO_04514, Ent638_3561, ETAE_0897, b3114)
- nqrA (Na-translocating NADH-quinone reductase, subunit A (EC 1.6.5.-)): 5 of 12 genomes (y0951, plu1196, KPN_00239, Spro_0953, PMI0352)
- nqrB (Na-translocating NADH-quinone reductase, subunit B (EC 1.6.5.-)): 5 of 12 genomes (y0952, plu1197, KPN_00240, Spro_0954, PMI0353)
- nqrC (Na-translocating NADH-quinone reductase, subunit C (EC 1.6.5.-)): 5 of 12 genomes (y0953, plu1198, KPN_00241, Spro_0955, PMI0354)
- nqrD (Na-translocating NADH-quinone reductase, subunit D (EC 1.6.5.-)): 5 of 12 genomes (y0954, plu1199, KPN_00242, Spro_0956, PMI0355)
- nqrE (Na-translocating NADH-quinone reductase, subunit E (EC 1.6.5.-)): 5 of 12 genomes (y0955, plu1200, KPN_00243, Spro_0957, PMI0356)
- nqrF (Na-translocating NADH-quinone reductase, subunit F (EC 1.6.5.-)): 5 of 12 genomes (y0956, plu1201, KPN_00244, Spro_0958, PMI0357)
- ansB (L-asparaginase (EC 3.5.1.1)): 5 of 12 genomes (y2787, plu1616, ETAE_2179, b2957, PMI0708)
- sodA (Manganese superoxide dismutase (EC 1.15.1.1)): 5 of 12 genomes (ECA0092, plu0075, KPN_04217, Ent638_4063, PMI3036)
- aceB (Malate synthase (EC 2.3.3.9)): 5 of 12 genomes (plu4396, KPN_04395, CKO_03906, Ent638_0218, PMI2764)
- aceA (Isocitrate lyase (EC 4.1.3.1)): 5 of 12 genomes (plu4395, KPN_04396, CKO_03905, Ent638_0219, PMI2763)
- aceK (Isocitrate dehydrogenase phosphatase (EC 2.7.11.5)/kinase (EC 3.1.3.-)): 5 of 12 genomes (plu4394, KPN_04397, CKO_03904, Ent638_0220, PMI2762)
- nikA (Nickel ABC transporter, periplasmic nickel-binding protein NikA (TC 3.A.1.5.3)): 5 of 12 genomes (KPN_03850, CKO_04926, Ent638_1834, ETAE_1379, b3476)
- nikB (Nickel transport system permease protein NikB (TC 3.A.1.5.3)): 5 of 12 genomes (KPN_03851, CKO_04927, Ent638_1835, ETAE_1378, b3477)
- nikC (Nickel transport system permease protein NikC (TC 3.A.1.5.3)): 5 of 12 genomes (KPN_03852, CKO_04928, Ent638_1836, ETAE_1377, b3478)
- nikD (Nickel transport ATP-binding protein NikD (TC 3.A.1.5.3)): 5 of 12 genomes (KPN_03853, CKO_04929, Ent638_1837, ETAE_1376, b3479)
- nikE (Nickel transport ATP-binding protein NikE (TC 3.A.1.5.3)): 5 of 12 genomes (KPN_03854, CKO_04930, Ent638_1838, ETAE_1375, b3480)
- nrfA (Nitrite reductase, cytochrome c(552)): 4 of 12 genomes (STM4277, ECA1875, CKO_03814, b4070)
- hemA (Glutamyl-tRNA reductase (EC 1.2.1.70)): 4 of 12 genomes (STM1777, ECA2189, KPN_02235, Ent638_2338)
- prfA (Peptide chain release factor 1): 4 of 12 genomes (STM1776, ECA2190, KPN_02234, Ent638_2337)
- prmC (Protein-N(5)-glutamine methyltransferase PrmC, methylates polypeptide chain release factors RF1 and RF2): 4 of 12 genomes (STM1775, ECA2191, KPN_02233, Ent638_2336)
- dmsB (Anaerobic dimethyl sulfoxide reductase chain B (EC 1.8.99.-)): 4 of 12 genomes (STM0965, y0865, Ent638_1419, b0895)
- dmsC (Anaerobic dimethyl sulfoxide reductase chain C (EC 1.8.99.-)): 4 of 12 genomes (STM0966, y0866, Ent638_1420, b0896)
- fdnG (Formate dehydrogenase N alpha subunit (EC 1.2.1.2) @ selenocysteine-containing): 4 of 12 genomes (STM1570, ECA1408, Ent638_2055, b1474)
- fdnH (Formate dehydrogenase O beta subunit (EC 1.2.1.2)): 4 of 12 genomes (STM1569, ECA1407, Ent638_2053, b1475)
- fdnI (Formate dehydrogenase N gamma subunit (EC 1.2.1.2)): 4 of 12 genomes (STM1568, ECA1406, Ent638_2052, b1476)
- pitA (Phosphate transporter, low-affinity): 4 of 12 genomes (STM3589, y3862, ECA0048, b3493)
- norV (Anaerobic nitric oxide reductase flavorubredoxin): 4 of 12 genomes (STM2840, KPN_03045, CKO_04064, Ent638_3182)
- norW (Nitric oxide reductase FlRd-NAD(+) reductase (EC 1.18.1.-)): 4 of 12 genomes (STM2841, KPN_03046, CKO_04065, Ent638_3183)
- katG (Catalase (EC 1.11.1.6) / Peroxidase (EC 1.11.1.7)): 4 of 12 genomes (STM4106, KPN_01819, Spro_3192, b3942)
- ccmH (Cytochrome c heme lyase subunit CcmL / Cytochrome c heme lyase subunit CcmH): 4 of 12 genomes (STM2247, KPN_02074, ETAE_2454, b2194)
- soxR (redox-sensitive transcriptional activator (MerR-family transcriptional regulator)): 4 of 12 genomes (STM4266, CKO_03827, b4063, PMI2705)
- ynfG (Anaerobic dimethyl sulfoxide reductase chain B (EC 1.8.99.-)): 4 of 12 genomes (STM1497, CKO_01583, Spro_1688, b1589)
- ynfH (Anaerobic dimethyl sulfoxide reductase chain C (EC 1.8.99.-)): 4 of 12 genomes (STM1496, CKO_01584, Spro_1689, b1590)
- nikR (Nickel responsive regulator NikR): 4 of 12 genomes (KPN_03855, CKO_04931, Ent638_1839, b3481)
- caiA (Crotonobetainyl-CoA dehydrogenase (EC 1.3.99.-)): 4 of 12 genomes (CKO_03344, ETAE_2663, b0039, PMI2655)
- caiB (Crotonobetainyl-CoA:carnitine CoA-transferase (EC 2.8.3.-)): 4 of 12 genomes (CKO_03345, ETAE_2662, b0038, PMI2656)
- caiC (Crotonobetaine carnitine-CoA ligase (EC 6.3.2.-)): 4 of 12 genomes (CKO_03346, ETAE_2661, b0037, PMI2657)
- nrfB (Cytochrome c-type protein NrfB precursor): 3 of 12 genomes (STM4278.S, ECA1876, b4071)
- nrfC (Nitrite reductase, Fe-S center subunit): 3 of 12 genomes (STM4279, ECA1877, b4072)
- nrfD (Nitrite reductase, NrfD component): 3 of 12 genomes (STM4280, ECA1878, b4073)
- nrfE (Nitrite reductase, cytochrome c-type heme lyase subunit nrfE): 3 of 12 genomes (STM4281, ECA1879, b4074)
- nrfG (Nitrite reductase, cytochrome c-type heme lyase subunit nrfG): 3 of 12 genomes (STM4282, ECA1881, b4076)
- hmp (Nitric oxide dioxygenase (EC 1.14.12.17)): 3 of 12 genomes (STM2556, CKO_00235, b2552)
- citA (Anaerobic citrate fermentation two-component regulatory system sensor kinase CitA (EC 2.7.3.-)): 3 of 12 genomes (STM0625, CKO_02540, b0619)
- citB (Anaerobic citrate fermentation two-component regulatory system, response regulator CitB, OmpR family): 3 of 12 genomes (STM0626, CKO_02539, b0620)
- yecR (putative outer membrane lipoprotein): 3 of 12 genomes (STM1934, CKO_01043, b1904)
- iadA (Isoaspartyl dipeptidase (EC 3.4.19.5) @ Asp-X dipeptidase): 3 of 12 genomes (STM4512, ETAE_1362, b4328)
- hyfR (Formate hydrogenlyase transcriptional activator): 3 of 12 genomes (ECA1236, b2491, PMI3580)
- hyfA (Hydrogenase-4 component A (EC 1.-.-.-)): 3 of 12 genomes (ECA1247, b2481, PMI2528)
- hyfB (Hydrogenase-4 component B (EC 1.-.-.-) / Formate hydrogenlyase subunit 3): 3 of 12 genomes (ECA1246, b2482, PMI2527)
- hycD (Hydrogenase-4 component C (EC 1.-.-.-)): 3 of 12 genomes (ECA1245, b2483, PMI2526)
- hyfD (Hydrogenase-4 component D (EC 1.-.-.-)): 3 of 12 genomes (ECA1244, b2484, PMI2525)
- hyfE (Hydrogenase-4 component E (EC 1.-.-.-)): 3 of 12 genomes (ECA1243, b2485, PMI2524)
- hyfF (Hydrogenase-4 component F (EC 1.-.-.-)): 3 of 12 genomes (ECA1242, b2486, PMI2523)
- hyfG (Hydrogenase-4 component G (EC 1.-.-.-)): 3 of 12 genomes (ECA1241, b2487, PMI2522)
- hyfH (Hydrogenase-4 component H (EC 1.-.-.-)): 3 of 12 genomes (ECA1240, b2488, PMI2521)
- hyfI (Hydrogenase-4 component I (EC 1.-.-.-)): 3 of 12 genomes (ECA1239, b2489, PMI2520)
- hyfJ (Hydrogenase-4 component J (EC 1.-.-.-)): 3 of 12 genomes (ECA1238, b2490, PMI2519)
- puuA (Gamma-glutamyl-putrescine synthetase (EC 6.3.1.11)): 3 of 12 genomes (KPN_01021, Spro_2068, b1297)
- ybdN (Predicted sulfotransferase): 3 of 12 genomes (KPN_00647, CKO_02557, b0602)
- caiD (Carnitine racemase (EC 5.-.-.-) / Carnitinyl-CoA dehydratase (EC 4.2.1.-)): 3 of 12 genomes (CKO_03347, ETAE_2660, b0036)
- ydhY (Predicted oxidoreductase, Fe-S subunit): 3 of 12 genomes (CKO_01699, b1674, PMI0070)
- ydhV (Predicted oxidoreductase subunit): 3 of 12 genomes (CKO_01698, b1673, PMI0069)
- ydhW (Predicted oxidoreductase subunit): 3 of 12 genomes (CKO_01697, b1672, PMI0068)
- ydhX (Predicted oxidoreductase, Fe-S subunit): 3 of 12 genomes (CKO_01696, b1671, PMI0067)
- ydhU (Predicted oxidoreductase subunit): 3 of 12 genomes (CKO_01695, b1670, PMI0066)
- ydhT (Predicted oxidoreductase subunit): 3 of 12 genomes (CKO_01694, b1669, PMI0065)
- aer (Aerotaxis sensor receptor): 3 of 12 genomes (CKO_04485, b3072, PMI2813)
- caiF (Transcriptional activatory protein CaiF): 3 of 12 genomes (ETAE_2672, b0034, PMI2660)
- caiT (L-carnitine/gamma-butyrobetaine antiporter): 3 of 12 genomes (ETAE_2664, b0040, PMI2654)
- fumB (Fumarate hydratase class I, anaerobic (EC 4.2.1.2)): 2 of 12 genomes (STM4300, b4122)
- napF (Ferredoxin-type protein NapF (periplasmic nitrate reductase)): 2 of 12 genomes (STM2261, b2208)
- napD (Periplasmic nitrate reductase component NapD): 2 of 12 genomes (STM2260, b2207)
- napA (Periplasmic nitrate reductase precursor (EC 1.7.99.4)): 2 of 12 genomes (STM2259, b2206)
- napG (Ferredoxin-type protein NapG (periplasmic nitrate reductase)): 2 of 12 genomes (STM2258, b2205)
- napH (Polyferredoxin NapH (periplasmic nitrate reductase)): 2 of 12 genomes (STM2257, b2204)
- napB (Nitrate reductase cytochrome c550-type subunit): 2 of 12 genomes (STM2256, b2203)
- napC (Cytochrome c-type protein NapC): 2 of 12 genomes (STM2255, b2202)
- yjiH (putative inner membrane protein): 2 of 12 genomes (STM4514.S, b4330)
- yjiG (Putative membrane protein): 2 of 12 genomes (STM4513, b4329)
- yjiE (putative transcriptional regulator, LysR family): 2 of 12 genomes (STM4511, b4327)
- tdcG (Predicted L-serine dehydratase (EC 4.3.1.17) TdcG): 2 of 12 genomes (STM3240, b4471)
- uxaB (Altronate oxidoreductase (EC 1.1.1.58)): 2 of 12 genomes (y3599, ECA0646)
- ycgM (Fumarylacetoacetate hydrolase family protein): 2 of 12 genomes (ECA2575, Ent638_3376)
- nrfF (Nitrite reductase, cytochrome c-type heme lyase subunit nrfF): 2 of 12 genomes (ECA1880, b4075)
- glnK (Nitrogen assimilation regulatory protein): 2 of 12 genomes (KPN_00413, PMI0126)
- amtB (Ammonium transporter): 2 of 12 genomes (KPN_00414, PMI0127)
- caiE (possible synthesis of cofactor for carnitine racemase and dehydratase): 2 of 12 genomes (CKO_03348, b0035)
- aldA (Aldehyde dehydrogenase A (EC 1.2.1.22) / Glycolaldehyde dehydrogenase (EC 1.2.1.21)): 2 of 12 genomes (CKO_01448, b1415)
- ycaC (Nicotinamidase family protein YcaC): 2 of 12 genomes (CKO_02173, b0897)
- yhaR (Hypothetical protein TdcF in cluster with anaerobic degradation of L-threonine to propionate): 2 of 12 genomes (CKO_04513, b3113)
- hypB ([NiFe] hydrogenase nickel incorporation-associated protein HypB): 1 of 12 genomes (STM2855)
- hypC ([NiFe] hydrogenase metallocenter assembly protein HypC): 1 of 12 genomes (STM2856)
- hypD ([NiFe] hydrogenase metallocenter assembly protein HypD): 1 of 12 genomes (STM2857)
- hypE ([NiFe] hydrogenase metallocenter assembly protein HypE): 1 of 12 genomes (STM2858)
- ccmH1 (Cytochrome c heme lyase subunit CcmL / Cytochrome c heme lyase subunit CcmH): 1 of 12 genomes (ECA1889)
- ccmH2 (Cytochrome c heme lyase subunit CcmL / Cytochrome c heme lyase subunit CcmH): 1 of 12 genomes (ECA1890)
- ECA0068 (Transcriptional regulator, LysR family): 1 of 12 genomes (KPN_03849)
- ccmI (Cytochrome c heme lyase subunit CcmL / Cytochrome c heme lyase subunit CcmH): 1 of 12 genomes (ETAE_2453)
- hlyE (hemolysin E): 1 of 12 genomes (b1182)
- elbA (Enhancing lycopene biosynthesis protein 1): 1 of 12 genomes (b1160)
- yeiL (Predicted N-ribosylNicotinamide CRP-like regulator): 1 of 12 genomes (b2163)
- focB (Formate efflux transporter (TC 2.A.44 family)): 1 of 12 genomes (b2492)
- ynfE (Anaerobic dimethyl sulfoxide reductase chain A (EC 1.8.99.-)): 1 of 12 genomes (b1587)
- ynfF (Anaerobic dimethyl sulfoxide reductase chain A (EC 1.8.99.-)): 1 of 12 genomes (b1588)
- yjiD (YjiD protein): 1 of 12 genomes (b4326)
